MNXR112113: R08585

Reaction: chlorophyll a = Chlorophyll b
Not balanced or not checked.
Compounds:
- chlorophyll a (MNXM1108239; chebi:18230), C55H72MgN4O5, charge 0, SMILES C=CC1=C2C=C3C(C)=C(CC)C4=[N+]3[Mg-2]35N2C(=C1C)C=C1[C@@H](C)[C@H](CCC(=O)OC/C=C(\C)CCC[C@H](C)CCC[C@H](C)CCCC(C)C)C(=[N+]13)C1=C2C(=C(C)C(=C4)N25)C(=O)[C@@H]1C(=O)OC
- Chlorophyll b (MNXM1108242; keggC:C05307), C55H70MgN4O6, charge 0, SMILES C=CC1=C2/C=C3\N=C(/C=C4/C(C)=C5C(=O)C(C(=O)OC)C6=C5N4[Mg]N2C(=C1C)/C=C1\N=C6[C@@H](CCC(=O)OC/C=C(\C)CCC[C@H](C)CCC[C@H](C)CCCC(C)C)[C@@H]1C)C(CC)=C3C=O

The same reaction in each source database:
- KEGG R08585: Chlorophyll a <=> Chlorophyll b
- ModelSEED rxn15752 (R08585): Chlorophyll a = Chlorophyll b
